MNXR184932: reaction in the MetaNetX namespace

Reaction: S-adenosyl-L-methionine + salicylate + 2 L-cysteine + NADPH = NADP(+) + pyochelin I + 4 H2O
Not balanced or not checked.
Compounds:
- S-adenosyl-L-methionine (MNXM1363767; chebi:59789), C15H23N6O5S, charge 1, SMILES C[S+](CC[C@H]([NH3+])C(=O)[O-])C[C@H]1O[C@@H](N2C=NC3=C2N=CN=C3N)[C@H](O)[C@@H]1O
- salicylate (MNXM730078; chebi:30762), C7H5O3, charge -1, SMILES O=C([O-])C1=C(O)C=CC=C1
- L-cysteine (MNXM738068; chebi:35235), C3H7NO2S, charge 0, SMILES [NH3+][C@@H](CS)C(=O)[O-]
- NADPH (MNXM738702; chebi:57783), C21H26N7O17P3, charge -4, SMILES NC(=O)C1=CN([C@@H]2O[C@H](COP(=O)([O-])OP(=O)([O-])OC[C@H]3O[C@@H](N4C=NC5=C4N=CN=C5N)[C@H](OP(=O)([O-])[O-])[C@@H]3O)[C@@H](O)[C@H]2O)C=CC1
- NADP(+) (MNXM5; chebi:58349), C21H25N7O17P3, charge -3, SMILES NC(=O)C1=CC=C[N+]([C@@H]2O[C@H](COP(=O)([O-])OP(=O)([O-])OC[C@H]3O[C@@H](N4C=NC5=C4N=CN=C5N)[C@H](OP(=O)([O-])[O-])[C@@H]3O)[C@@H](O)[C@H]2O)=C1
- pyochelin I (MNXM727817; chebi:67183), C14H16N2O3S2, charge 0, SMILES CN1[C@@H]([C@H]2CSC(C3=CC=CC=C3O)=N2)SC[C@H]1C(=O)O
- H2O (WATER; mnx:WATER), H2O, charge 0, SMILES [H]O[H]

The same reaction in each source database:
- ModelSEED rxn43044: NADPH + S-Adenosyl-L-methionine + 2 L-Cysteine + SALC = 4 H2O + NADP + Pyochelin
